LEUCINE_BIOSYNTHESIS
Arabidopsis thaliana, PlantGSEA

leucine biosynthesis

Collection: other

Genes (15):
- IMD2 (isopropylmalate dehydrogenase 2)
- BCAT-2 (branched-chain amino acid transaminase 2)
- ATBCAT-5 (branched-chain amino acid aminotransferase 5 / branched-chain amino acid transaminase 5 (BCAT5))
- BCAT3 (branched-chain aminotransferase 3)
- MAML-4 (methylthioalkylmalate synthase-like 4)
- IMS1 (2-isopropylmalate synthase 1)
- TAA1 (uncharacterized protein)
- AT1G80555 (Isocitrate/isopropylmalate dehydrogenase family protein)
- TAR1 (tryptophan aminotransferase related 1)
- IMD1 (isopropylmalate dehydrogenase 1)
- BCAT7 (D-aminoacid aminotransferase-like PLP-dependent enzymes superfamily protein)
- BCAT-1 (branched-chain amino acid transaminase 1)
- IMD3 (isopropylmalate dehydrogenase 3)
- AT2G43090 (Aconitase/3-isopropylmalate dehydratase protein)
- IIL1 (isopropyl malate isomerase large subunit 1)
